cadmium sulfide
Mus musculus, Comparative Toxicogenomics Database, MeSH C034939

Effects on cell and tissue processes:
- [[sodium tetrasulfide co-treated with Cadmium Chloride] results in increased sulfur compound biosynthetic process] which results in increased chemical synthesis of cadmium sulfide, in Hepatocytes, Cells, Cultured (PMID 29116755)
